Organism: Rickettsia massiliae (strain Mtu5)

Member: Acyl carrier protein, gene acpP (RMA_1205), UniProt A8F2Q2
  Location: Cytoplasm
  Function: Carrier of the growing fatty acid chain in fatty acid biosynthesis.
  Evidence for the pathway: by sequence model
Member: Beta-ketoacyl-[acyl-carrier-protein] synthase III, gene fabH (RMA_1216), UniProt A8F2R3, EC 2.3.1.180
  malonyl-[ACP] + acetyl-CoA + H(+) = 3-oxobutanoyl-[ACP] + CO2 + CoA [RHEA:12080]
  Location: Cytoplasm
  Function: Catalyzes the condensation reaction of fatty acid synthesis by the addition to an acyl acceptor of two carbons from malonyl-ACP. Catalyzes the first condensation reaction which initiates fatty acid synthesis and may therefore play a role in governing the total rate of fatty acid production. Possesses both acetoacetyl-ACP synthase and acetyl transacylase activities. Its substrate specificity determines the biosynthesis of branched-chain and/or straight-chain of fatty acids.
  Evidence for the pathway: by sequence model

Pathway: fatty acid biosynthesis (lipid metabolism) in Rickettsia massiliae (strain Mtu5).
